Fur regulon
Shewanella pealeana ATCC 700345, RegPrecise 3

Biological process: Iron homeostasis
Effector: Iron ion, (Fe2+)
Regulator family: FUR
Regulator locus tag: Spea_1796
Regulog: Fur - Shewanellaceae
Regulator type: Transcription factor
Regulation mode: repressor (activator)
Size: 46 genes in 26 operons
Method: comparative genomics reconstruction; positions are relative to the first gene's start codon

Regulated operons:
- feoA-feoB. Sites: AAATAGTAACCATTCTTAATT at -191 (score 5.1); AATTGAAAATTATTATCGTTT at -126 (score 5.7). Genes: feoA (Spea_2691): Ferrous iron transport protein A; feoB (Spea_2690): Ferrous iron transport protein B.
- Spea_2627. Site: GAACGATAATGATTTTCATTT at -104 (score 5.5). Genes: Spea_2627: Hypothetical protein.
- Spea_4066. Site: AAATACGAGCTATTATCATTT at 7 (score 5). Genes: Spea_4066: Hypothetical outer membrane protein.
- Sfri_4035-Spea_0711-COG3182. Site: TAATGATAACGATTTGCATTA at -82 (score 5.6). Genes: Sfri_4035 (Spea_0712): Conserved hypothetical signal peptide protein, possibly porin; Spea_0711: FMN-binding domain-containing protein; COG3182 (Spea_0710): PepSY-associated TM helix domain-containing protein.
- Spea_4236. Site: AAATAAAAATAGTTCTCATTT at -69 (score 6). Genes: Spea_4236: TonB-dependent siderophore receptor.
- Spea_1624. Site: TGTTGAGAACAGTTCTCATTA at -61 (score 5.4). Genes: Spea_1624: Hypothetical inner membrane protein.
- Sfri_2008. Site: TATTGATAATCATTATCATTT at -117 (score 6.1). Genes: Sfri_2008 (Spea_2212): Hypothetical protein.
- Spea_4226. Site: AAATGAGAAGCGTTATCATTT at -47 (score 5.9). Genes: Spea_4226: Conserved hypothetical inner membrane protein.
- tonB-exbB-exbD-hmuB-hmuC-hmuD. Site: AAATGAAAATCATTATCATTT at -206 (score 6.5). Genes: tonB (Spea_3328): TonB mediated energy transduction system, energy transducer component, TonB; exbB (Spea_3329): TonB mediated energy transduction system, inner membrane component, ExbB; exbD (Spea_3330): TonB mediated energy transduction system, inner membrane component, ExbD; hmuB (Spea_3331): ABC hemin transporter, periplasmic ligand-binding subunit, HmuB; hmuC (Spea_3332): ABC hemin transporter, inner membrane subunit, HmuC; hmuD (Spea_3333): ABC hemin transporter, ATPase subunit, HmuD.
- ftn. Site: AAATGAAAACCATTATTATTT at -111 (score 6). Genes: ftn (Spea_0129): Ferritin, Ftn.
- Sama_0590. Site: AAATGATAATCAATCCCATTA at -66 (score 5.5). Genes: Sama_0590 (Spea_0713): TonB-dependent receptor.
- Spea_2930. Site: TAATGATAATCGTTATCATCT at -51 (score 6). Genes: Spea_2930: TonB-dependent receptor.
- mtrD-mtrE-mtrF-omcA. Sites: AAACGATAATAATTTTCAATT at -317 (score 5.7); AATTAAGAATGGTTACTATTT at -252 (score 5.1). Genes: mtrD (Spea_2692): Periplasmic decaheme cytochrome c, MtrD; mtrE (Spea_2693): Outer membrane protein, MtrE; mtrF (Spea_2694): Surface localized decaheme cytochrome c lipoprotein, MtrF; omcA (Spea_2695): Surface localized decaheme cytochrome c lipoprotein, OmcA.
- bfd. Site: CATTGAGAATCATTTTCATTT at -58 (score 5.8). Genes: bfd (Spea_3555): Bacterioferritin-associated ferredoxin.
- hmuA-huvX-Spea_3325. Site: AAATGATAATGATTTTCATTT at -143 (score 6.5). Genes: hmuA (Spea_3327): TonB-dependent haem/haemoglobin receptor, HmuA; huvX (Spea_3326): Putative heme iron utilization protein; Spea_3325: Pyridoxamine 5'-phosphate oxidase-related putative heme iron utilization protein.
- SO4423.1. Site: AAACACTAATCATTATCATTT at -108 (score 5.3). Genes: SO4423.1 (Spea_0977): TonB-dependent ferric achromobactin receptor.
- bfr2-bfr1. Site: TAATGAGAATGGTTATCTTTA at -116 (score 5.4). Genes: bfr2 (Spea_3095): Bacterioferritin subunit 2; bfr1 (Spea_3094): Bacterioferritin subunit 1.
- Sfri_0810-Sfri_0811-Sfri_0812. Site: TAATGTAAATCATTCTCATTT at -100 (score 5.7). Genes: Sfri_0810 (Spea_0670): Hypothetical protein; Sfri_0811 (Spea_0671): Imelysin peptidase family lipoprotein; Sfri_0812 (Spea_0672): Protein of unknown function DUF1111.
- fbpA-fbpB-fbpC. Site: AATTGAGAATTATTATCAGTT at -60 (score 5.8). Genes: fbpA (Spea_0844): ABC iron(III) transporter, periplasmic ligand-binding subunit, FbpA; fbpB (Spea_0845): ABC iron(III) transporter, inner membrane subunit, FbpB; fbpC (Spea_0846): ABC iron(III) transporter, ATPase subunit, FbpC.
- Spea_1223-Spea_1222-Spea_1221. Site: GAATGAAAACAGTTATCAGTT at -82 (score 5.3). Genes: Spea_1223: Conserved hypothetical protein; Spea_1222: Iron-regulated membrane protein; Spea_1221: Conserved hypothetical inner membrane protein.
- Spea_2236. Site: TAATGCGAATTATTCGTATTT at -34 (score 5.3). Genes: Spea_2236: Two component transcriptional regulator, Winged helix family.
- omcA2. Site: AAATGAGAGTTGTTCTCATAT at -67 (score 5.3). Genes: omcA2 (Spea_2697): Surface localized decaheme cytochrome c lipoprotein, OmcA.
- Spea_1134. Site: TAATGATAATGATTATCAATT at -33 (score 6.1). Genes: Spea_1134: Hypothetical inner membrane protein.
- Spea_2929. Site: AAAAGAGAATAATTCTCATTT at -43 (score 5.8). Genes: Spea_2929: TonB-dependent receptor.
- Spea_3339. Site: ATTTGATAATAATTATCATTA at -53 (score 5.8). Genes: Spea_3339: Coproporphyrinogen III oxidase.
- adhC. Site: AAATGAAATCAATTATAATTT at -80 (score 5.5). Genes: adhC (Spea_3021): S-(hydroxymethyl)glutathione dehydrogenase (EC 1.1.1.284).
